Organism: Campylobacter jejuni subsp. jejuni serotype O:6 (strain 81116 / NCTC 11828)

Sub-pathway: 3-deoxy-D-manno-octulosonate from D-ribulose 5-phosphate
Step 2 of 3: 2-dehydro-3-deoxyphosphooctonate aldolase, gene kdsA (C8J_0359), UniProt A8FKH1, EC 2.5.1.55
  D-arabinose 5-phosphate + phosphoenolpyruvate + H2O = 3-deoxy-alpha-D-manno-2-octulosonate-8-phosphate + phosphate [RHEA:14053]
  Location: Cytoplasm
  Evidence for the pathway: by sequence model

Pathway: 3-deoxy-D-manno-octulosonate biosynthesis (carbohydrate biosynthesis) in Campylobacter jejuni subsp. jejuni serotype O:6 (strain 81116 / NCTC 11828).
